Pathway figure: Gene Expression Profiling in Cells with Enhanced Gamma-Secretase Activity
Paper: Gene Expression Profiling in Cells with Enhanced γ-Secretase Activity. Alexandra I. Magold, et al. PLoS One. 2009;4(9):e6952. PMC2739295, F6
Text mining of the figure suggests these Homo sapiens genes: PROC, GSK3B, CTNNB1, LRP6, LRP5, PTPRG, SIAH1, CD44, SPP1, RHOA, VIM, UPP1

Caption: Several key players of the canonical Wnt pathway (green panel) were reported by our microarray to increase (red quadrangles) or decrease (blue quadrangles) in transcript levels under conditions of enhanced γ-secretase activity compared to inhibited activity. β-Catenin is a central node connecting Wnt–Frizzled–Dishevelled to a downstream effect influencing the cell cycle (see also and interactions of encoded proteins). For better understanding, selected genes that were not detected by the microarray are displayed as well (dashed lines black quadrangles). CycD was reported to be regulated by PTPRG, one of the top scoring candidates for γ-secretase affected gene transcription. Nkd, which we found to be increased in transcript levels, connects the canonical Wnt pathway with the planar cell polarity pathway (blue panel). CD44, a well-known γ-secretase substrate, interacts with SPP1. SPP1 and UPP1, two strong candidates are both under the control of the same transcription factor Oct3/4, as has been suggested for TERA . UPP1 directly interacts with Vimentin (see also ), a known player in AD and a cytoskeletal protein. Crucial genes of the Wnt/Ca2+pathway (grey panel) were also found to be differentially expressed in our array. All together, γ-secretase activity influences the transcript levels of genes of the canonical, the planar cell polarity and Ca2+ Wnt pathways.
